Activated STING in a Vascular and Pulmonary Syndrome
Activated STING in a Vascular and Pulmonary Syndrome. Y. Liu, et al. N Engl J Med. ;371(6):507-518. PMC4174543, F3

STING, an endoplasmic reticulum transmembrane protein, forms homodimers and functions as an adaptor for cytosolic DNA sensing. STING is activated by the binding of cyclic guanosine monophosphate–adenosine monophosphate (cGAMP), a second messenger that is synthesized by cyclic GMP–AMP synthase (cGAS), a family member of nucleotidyltransferases that is activated on its recognition and binding of double-stranded DNA (dsDNA). Binding of cGAMP to the STING homodimer activates interferon regulatory factor 3 (IRF-3) through TANK-binding kinase 1 (TBK1) and leads to the induction of interferon-β. In patients with SAVI, constitutively activated STING leads to increased transcription of the type 1 interferon gene, IFNB1, which encodes interferon-β. Binding of inter feron-β to its receptor activates Janus kinases (JAKs), including JAK1 and tyrosine kinase 2 (TYK2), which in turn phosphory-late the receptor. This process allows the binding of the DNA-binding proteins signal transducers and activators of transcription 1 (STAT1) and 2 (STAT2) to the receptor, whereupon they become phosphorylated (P). Phosphorylation allows them to dimerize, and the dimer translocates to the nucleus, where it up-regulates transcription of interferon-response genes, including interferon regulatory factor 7–dependent transcription of type 1 interferon genes. The synthesis and release of interferons and their binding to interferon receptor further up-regulate STING and the transcription of other proinflammatory cytokine genes in a positive feedback loop. JAK inhibition blocks the loop, resulting in a decrease in STAT1 phosphorylation and transcription of its target genes in vitro.

Automatic matches of the figure's words to Homo sapiens gene names (unchecked): JAK1, TYK2, STAT2, CGAS, IRF3, TBK1
